Organism: Homo sapiens

Regulation collected from pathway and interaction resources:
- HIF1A (Hypoxia-inducible factor 1-alpha) regulates transcription of [this gene product] [HTRIdb, JASPAR, PAZAR, DoRothEA confidence C; PMID 19828020]

Intercellular roles and location: intracellular

Target: HDHD5
Identifier: Q9BXW7
Protein name: Haloacid dehalogenase-like hydrolase domain-containing 5